Organisms with evidence: Homo sapiens, Escherichia coli str. K-12 substr. MG1655
Source: MetaCyc

Reaction steps:
1. NADPH + H2O => (R)-NADPHX (spontaneous)
2. (R)-NADPHX => (S)-NADPHX (EC 5.1.99.6)
   enzyme: NADPHX epimerase [Homo sapiens], encoded by APOA1BP (Q8NCW5)
   enzyme: NADPHX epimerase [Escherichia coli], encoded by nnr (b4167)
3. NADPH + H2O => (S)-NADPHX (spontaneous)
4. (S)-NADPHX + ADP => NADPH + AMP + phosphate + H+ (EC 4.2.1.136)
   enzyme: (S)-NADPHX dehydratase [Escherichia coli], encoded by nnr (b4167)
   follows step 2

Genes (2): APOA1BP, nnr

Pathway name: NADPH repair (prokaryotes)

Identifier: PWY-8136
Pathway class: Generation of Precursor Metabolites and Energy
Expected taxonomic range: Archaea; Bacteria
Key reactions: (S)-NADPHX dehydratase
